A KEGG ortholog group

Reactions catalysed:
L-Olivosyl-oleandolide + S-Adenosyl-L-methionine <=> L-Oleandrosyl-oleandolide + S-Adenosyl-L-homocysteine (R06456)
dTDP-L-olivose + S-Adenosyl-L-methionine <=> dTDP-L-oleandrose + S-Adenosyl-L-homocysteine + H+ (R06432)

Pathways:
Biosynthesis of 12-, 14- and 16-membered macrolides (map00522)
Metabolic pathways (map01100)
Biosynthesis of secondary metabolites (map01110)

Modules:
Oleandomycin biosynthesis, malonyl-CoA + methylmalonyl-CoA => 8,8a-deoxyoleandolide => oleandomycin (M00775)

Functional classification:
KEGG Orthology (KO) > Brite Hierarchies > Protein families: metabolism > Polyketide biosynthesis proteins
Enzymes > 2. Transferases > 2.1  Transferring one-carbon groups > 2.1.1  Methyltransferases > 2.1.1.239  this ortholog
Polyketide biosynthesis proteins > Polyketide tailoring proteins > Methylase

Name of this ortholog: L-olivosyl-oleandolide 3-O-methyltransferase
KEGG ortholog K13320
Symbol: oleY
EC: 2.1.1.239

References:
Olano C et al. Analysis of a Streptomyces antibioticus chromosomal region involved in oleandomycin biosynthesis, which encodes two glycosyltransferases responsible for glycosylation of the macrolactone ring. Mol Gen Genet 259:299-308 (1998) PMID:9749673
Rodriguez L et al. Functional analysis of OleY L-oleandrosyl 3-O-methyltransferase of the oleandomycin biosynthetic pathway in Streptomyces antibioticus. J Bacteriol 183:5358-63 (2001) doi:10.1128/JB.183.18.5358-5363.2001
